D-octopine dehydrogenase
EC 1.5.1.11
Class: Oxidoreductases > Acting on the CH-NH group of donors > With NAD+ or NADP+ as acceptor
Systematic name: N2-(D-1-carboxyethyl)-L-arginine:NAD+ oxidoreductase (L-arginine-forming)
Also called: D-octopine synthase; octopine dehydrogenase; octopine:NAD+ oxidoreductase; ODH; 2-N-(D-1-carboxyethyl)-L-arginine:NAD+ oxidoreductase (L-arginine-forming)

[Reaction]
  N2-(D-1-carboxyethyl)-L-arginine + NAD+ + H2O = L-arginine + pyruvate + NADH + H+

[Reactions in KEGG]
  Octopine + NAD+ + H2O <=> L-Arginine + Pyruvate + NADH + H+ (R00562)

[Substrates]
  N2-(D-1-carboxyethyl)-L-arginine; NAD+; H2O

[Products]
  L-arginine; pyruvate; NADH; H+

[Pathways]
  Arginine and proline metabolism (map00330)
  Metabolic pathways (map01100)

[Comment]
  In the reverse direction, acts also on L-ornithine, L-lysine and L-histidine.

[Orthologs]
  D-octopine dehydrogenase (ODH1, K23233)

[History]
  EC 1.5.1.11 created 1972

[References]
  Kemp JD et al. Unusual amino acids and their relationship to tumorigenesis. Proc Int Conf Plant Pathol Bact 4th:183-188 (1979)
  van Thoai N et al. [Octopine dehydrogenase. Purification and catalytic properties] Biochim Biophys Acta 191:46-57 (1969) PMID:4310628
